A biosynthetic gene cluster
Organism: Aspergillus fumigatus Af293 (NCBI taxon 330879)
Biosynthetic class: PKS, Iterative type I
Locus: CM000172.1, positions 54334-75724. Evidence linking the locus to the compound: Knock-out studies; Gene expression correlated with compound production
Annotation: completeness complete, quality questionable.

Genes, in cluster order
- AFUA_4G00200 (EAL84398.1): F-box domain protein
- encA (AFUA_4G00210, EAL84397.1): polyketide synthase. role: precursor biosynthesis (shown by knock-out); domain order SAT - PKS_KS(Iterative-KS) - PKS_AT - PT - ACP
- encB (AFUA_4G00220, EAL84396.1): metallo-beta-lactamase. role: scaffold biosynthesis (shown by knock-out)
- encC (AFUA_4G00225, EBA27176.1): monooxygenase. role: tailoring (shown by knock-out)
- encD (AFUA_4G00230, EAL84395.2): oxidoreductase. role: tailoring (shown by knock-out); domains 2OG-FeII_Oxy
- AFUA_4G00235 (EBA27175.1): conserved hypothetical protein
- AFUA_4G00240 (EAL84394.2): amino acid transporter, putative. predicted role: biosynthetic, additional
- AFUA_4G00250 (EAL84393.2): WD40 repeat protein
- AFUA_4G00260 (EAL84392.2): MFS transporter, putative. predicted role: transport

Assembly line
Module 1 on encA (PKS modular): ketosynthase - acyltransferase - product_template - ACP - ACP. iterative

References: PMID 22492455, PMID 23592999

This cluster makes endocrocin (MIBiG BGC0001118).

Compounds
- endocrocin: C16H10O7, 314.0427 Da; SMILES CC1=C(C(=C2C(=C1)C(=O)C3=CC(=CC(=C3C2=O)O)O)O)C(=O)O; bioactivity: immunosuppressive (inhibits neutrophil recruitment); database ids pubchem:160483